# serC regulon

Organism: Brucella melitensis 16M
Source: RegPrecise 3
Regulator type: RNA regulatory element
Size: 2 genes in 1 operons
Method: comparative genomics reconstruction; positions are relative to the first gene's start codon

Regulated operons:
Operon serC-serA
  Element: AGTGGGCCACGTCTC... at -54 (score 60.4)
  serC (BMEI0347): Phosphoserine aminotransferase (EC 2.6.1.52)
  serA (BMEI0349): D-3-phosphoglycerate dehydrogenase (EC 1.1.1.95)

Biological process: Serine biosynthesis
Regulator family: RF00517
Regulog: serC - Rhizobiales
